# ftnA

Organism: Escherichia coli K-12 MG1655
Source: RegulonDB 14.5
Location: 1988716-1989213, forward strand
Promoter sequences: the transcription start is the capital letter

Genes in order:
1. ftnA (b1905): ferritin iron storage protein

Transcription units:
- ftnA, from promoter ftnAp (sigma70), start -34 from ftnA, sequence ataattgaagtttatattttaccttttgcaaataataaaataacaaattatagtgacgccAcagcaacaaatataaccttt; activated by [2Fe-2S] cluster; repressed by H-NS. Strong evidence, PMID 2017145, 40259687, 20015147, 31586033, 29659799.
